# AgrA regulon

Organism: Staphylococcus haemolyticus JCSC1435
Source: RegPrecise 3
Regulator type: Transcription factor
Regulation mode: activator
Size: 4 genes in 1 operons
Method: comparative genomics reconstruction; positions are relative to the first gene's start codon

Regulated operons:
Operon agrB-agrD-agrC-agrA
  Site: ACAGTTAAG-(12)-ACAGTTAAG at -91 (score 9)
  agrB (SH0996): quorum sensig autoregualated system, secretory protein for the AgrD export and processing
  agrD (SH0995): quorum sensig autoregualated system, signaling peptide
  agrC (SH0994): quorum sensig autoregualated system, two-component system sensor kinase
  agrA (SH0993): quorum sensig autoregualated system, response regulator

Biological process: Virulence; Quorum sensing
Regulator family: LytTR
Regulator locus tag: SH0993
Regulog: AgrA - Staphylococcaceae
